MIBiG BGC0002570: yersiniabactin

Organism: Pseudomonas syringae pv. tomato str. DC3000 (NCBI taxon 223283)
Biosynthetic class: NRPS, Type I; PKS
Locus: AE016853.1, positions 2868541-2897461. Evidence linking the locus to the compound: Knock-out studies
Annotation: completeness unknown, quality questionable.

Compounds
yersiniabactin: SMILES CC1(CSC(=N1)C(C)(C)C(C2CSC(N2)C3CSC(=N3)C4=CC=CC=C4O)O)C(=O)O; database ids npatlas:NPA015861

Genes, in cluster order
pchA (PSPTO_2595, AAO56099.1; 469 aa, - strand): isochorismate synthase. predicted role: biosynthetic, additional
pchB (PSPTO_2596, AAO56100.1; 106 aa, - strand): isochorismate pyruvate-lyase. predicted role: biosynthetic; domains IPL
irp5 (PSPTO_2597, AAO56101.1; 522 aa, - strand): yersiniabactin synthetase, salicylate ligase component. predicted role: biosynthetic, additional; domain order AMP-binding
irp4 (PSPTO_2598, AAO56102.1; 271 aa, - strand): yersiniabactin synthetase, thioesterase component. predicted role: biosynthetic, additional; domain order Thioesterase
irp3 (PSPTO_2599, AAO56103.1; 360 aa, - strand): yersiniabactin synthetase, thiazolinyl reductase component. predicted role: other
irp1 (PSPTO_2600, AAO56104.1; 3173 aa, - strand): yersiniabactin polyketide/non-ribosomal peptide synthetase. predicted role: biosynthetic; domain order PKS_KS(Hybrid-KS) - PKS_AT - cMT - PKS_KR - PKS_PP - Heterocyclization - cMT - PCP - Thioesterase
PSPTO_2601 (AAO56105.1; 408 aa, - strand): membrane protein, putative. predicted role: transport
PSPTO_2602 (AAO56106.1; 2057 aa, - strand): yersiniabactin non-ribosomal peptide synthetase. predicted role: biosynthetic; domain order PP-binding - Heterocyclization - AMP-binding - PCP - Heterocyclization - PKS_PP
PSPTO_2603 (AAO56107.1; 581 aa, - strand): ABC transporter, ATP-binding/permease protein. predicted role: transport
PSPTO_2604 (AAO56108.1; 593 aa, - strand): ABC transporter, ATP-binding/permease protein. predicted role: transport
PSPTO_2605 (AAO56109.1; 685 aa, - strand): TonB-dependent siderophore receptor, putative. predicted role: transport
PSPTO_2606 (AAO56110.1; 312 aa, + strand): transcriptional regulator, AraC family. predicted role: regulatory

References: PMID 17660289, doi:10.1128/JB.00827-07